biochanin A
Danio rerio, Comparative Toxicogenomics Database, MeSH C004541

Biochanin A results in increased expression of mRNA:
- cyp19a1b, lhb, vtg1 (PMID 27492224)

Interactions in context:
- biochanin A inhibits the reaction [[6-fluorotestosterone co-treated with Norgestrel] binds to and results in increased activity of AR protein] (PMID 33049310)
- biochanin A binds to and results in increased activity of ESR1 protein (PMID 33049310)
- biochanin A binds to and results in increased activity of ESR2A protein (PMID 33049310)
- biochanin A binds to and results in increased activity of ESR2B protein (PMID 33049310)

Effects on cell and tissue processes:
- biochanin A affects chemosensory behavior (PMID 29499247)
- biochanin A results in decreased embryonic morphogenesis, in Embryo, Nonmammalian (PMID 27492224)
- biochanin A affects positive regulation of locomotion involved in locomotory behavior (PMID 29499247)
